DAG1: pathway-derived functional interactions
Reactome functional interaction network. Organism: Homo sapiens.

- DAG1 acts on [activation] CDC42, RAC1.
- DAG1 is acted on by [catalysis] B3GALNT2, POMGNT1, POMGNT2, POMK, POMT1, POMT2.
- DAG1 is acted on by [expression control] EP300.
- DAG1 is functionally linked, without direction, to [same complex, same reaction] CHRM1, CHRNA1.
- DAG1 is functionally linked, without direction, to [same complex, shared input] AGRN, DMD, DRP2, DTNA, DTNB, HSPG2, LAMA1, LAMA2, LAMA3, LAMA5, LAMB1, LAMC1, LAMC2, NRXN1, PRX, RAPSN, SGCA, SGCB, SGCD, SGCE, SGCZ, SLIT2, SNTA1, SNTB1, SNTB2, SNTG2, SSPN, UTRN.
- DAG1 is functionally linked, without direction, to [same complex] ARHGEF6, ARHGEF7, ITGB1, JAK2, PAK2, PAK3, PAK4, PAK5, PAK6, SGCG.